One subsystem of Cardiac mitochondrion model, a genome-scale metabolic model of Homo sapiens: 3 reactions.
The model file names no subsystems; reactions are grouped by the subsystem or pathway that their identifiers have in BiGG, VMH, KEGG or MetaCyc, so a group may be only a fragment of its pathway.

1. Methylmalonate-semialdehyde dehydrogenase, EC 1.2.1.27
   2-Methyl-3-oxopropanoate + Coenzyme A + Nicotinamide adenine dinucleotide -> CO2 + Nicotinamide adenine dinucleotide - reduced + Propanoyl-CoA  (mitochondrion)

2. Propionyl-CoA carboxylase, mitochondrial, EC 6.4.1.3
   ATP C10H12N5O13P3 + Bicarbonate + Propanoyl-CoA -> ADP C10H12N5O10P2 + H+ + (S)-Methylmalonyl-CoA + Phosphate  (mitochondrion)

3. 3-oxoacid CoA-transferase, EC 2.8.3.5
   Acetoacetate + Succinyl-CoA <-> Acetoacetyl-CoA + Succinate  (mitochondrion)

Subsystem: Valine, leucine, and isoleucine metabolism